RHEA:77503: 3-phenylpropanal + hydrogen cyanide = (2S)-2-hydroxy-4-phenylbutanenitrile

Left side:
- 3-phenylpropanal: CHEBI:39940; formula C9H10O, charge 0; SMILES O=CCCc1ccccc1
- hydrogen cyanide: CHEBI:18407; formula CHN, charge 0; SMILES C#N
Right side:
- (2S)-2-hydroxy-4-phenylbutanenitrile: CHEBI:197324; formula C10H11NO, charge 0; SMILES N#C[C@@H](O)CCc1ccccc1
Reaction SMILES (left to right): [H]C(=O)CCC1=CC=CC=C1.C#N>>N#C[C@@H](O)CCC1=CC=CC=C1
Status: approved, chemically balanced.
Gene Ontology function: GO:0052892 aromatic (S)-hydroxynitrile lyase activity
Comment: Published in: Schmidt, M., Herve, S., Klempier, N. and Griengl, H. Preparation of optically active cyanohydrins using the (S)-hydroxynitrile lyase from Hevea brasiliensis. Tetrahedron 52 (1996) 7833–7840 DOI=10.1016/0040-4020(96)00354-7
Specific form of: an aromatic (S)-hydroxynitrile = an aromatic aldehyde + hydrogen cyanide (RHEA:54660)

Enzymes curated in Swiss-Prot (1 proteins, 1 organisms):
- Hevea brasiliensis (Para rubber tree) (Siphonia brasiliensis): HNL, (S)-hydroxynitrile lyase (P52704; experimental)
